An enzyme

Name of this enzyme: Deleted entry
EC 1.1.1.89
Class: Oxidoreductases > Acting on the CH-OH group of donors > With NAD+ or NADP+ as acceptor

Comment
  Deleted entry: dihydroxyisovalerate dehydrogenase (isomerizing). Now included with EC 1.1.1.86 ketol-acid reductoisomerase (NADP+)

History
  EC 1.1.1.89 created 1972, deleted 1976
